Regulator: DPPA4 (developmental pluripotency associated 4)
Species: Homo sapiens
Database: CollecTRI2
Regulator class: candidate transcription cofactor
Content: signed links from curated resources and from text mining of abstracts (ExTRI2); counts in brackets are statements of an increase or a decrease

Activated targets (2):
- HK2 (hexokinase 2): ExTRI2 (2 up, 0 down); PMID 31180527
- LDHB (lactate dehydrogenase B): ExTRI2 (2 up, 0 down); PMID 31180527

Repressed targets (3):
- CDKN2C (cyclin dependent kinase inhibitor 2C): ExTRI2; PMID 30031967
- ETV4 (ETS variant transcription factor 4): ExTRI2 (1 up, 1 down); PMID 30031967
- SLC2A4 (solute carrier family 2 member 4): ExTRI2 (0 up, 2 down); PMID 31180527

Targets with no sign in the literature, given a positive sign by the database's default rules (1):
- DPPA2 (developmental pluripotency associated 2): ExTRI2; PMID 36581877
